MAP2K5 (Homo sapiens): relations recorded in PhosphoSitePlus

MAP2K5 changes the state of MAPK7 [PMID 7646528, 9790194, 11073940, 11544482, 11739740, 12011113 and 36 more].
MAP2K5 controls phosphorylation of MAPK7 [PMID 7646528, 11544482, 11739740, 12011113, 12042304, 12628002 and 33 more].
MAP2K5 has its phosphorylation controlled by MAPK7 [PMID 12628002, 19369195, 20071362, 20097925, 21712546, 23312004].